Causal activity model. Organism: Homo sapiens, Mus musculus.

1. activity of L1TD1 [mutant phenotype: PMID 41560347]
   part of: mRNA destabilization [PMID 41560347]
2. activity of L1TD1 [mutant phenotype: PMID 41560347]
   part of: positive regulation of stem cell differentiation [PMID 41560347]
3. activity of FUBP3 [mutant phenotype: PMID 41560347]
   part of: mRNA destabilization [PMID 41560347]
4. activity of FUBP3 [mutant phenotype: PMID 41560347]
   part of: negative regulation of stem cell differentiation [PMID 41560347]
5. activity of FXR2 [mutant phenotype: PMID 41560347]
   part of: positive regulation of stem cell differentiation [PMID 41560347]
6. activity of L1td1 [mutant phenotype: PMID 41559028]
   part of: transposable element silencing by mRNA destabilization [PMID 41559028]
7. activity of L1TD1 [mutant phenotype: PMID 41559028]
   part of: transposable element silencing by mRNA destabilization [PMID 41559028]
8. N6-methyladenosine-containing RNA reader activity, enabled by L1TD1 [direct assay: PMID 41560347]
9. single-stranded RNA binding, enabled by L1TD1 [direct assay: PMID 41560347]
10. N6-methyladenosine-containing RNA reader activity, enabled by FUBP3 [direct assay: PMID 41560347]
11. N6-methyladenosine-containing RNA reader activity, enabled by FXR2 [direct assay: PMID 41560347]
12. N6-methyladenosine-containing RNA reader activity, enabled by DDX6 [direct assay: PMID 41560347]
13. RNA binding, enabled by L1td1 [direct assay: PMID 41559028]
14. sequence-specific mRNA binding, enabled by L1td1 [direct assay: PMID 41559028]
15. protein binding, enabled by L1td1 [physical interaction: PMID 41559028]
16. protein binding, enabled by Cnot10 [physical interaction: PMID 41559028]
17. protein binding, enabled by Dcp2 [physical interaction: PMID 41559028]

Gene products: Cnot10, DDX6, Dcp2, FUBP3, FXR2, L1TD1, L1td1

Model: PMID:41559028 PMID:41560347 L1TD1 Hsap